epoxypseudoisoeugenol-2-methylbutanoate biosynthesis

6 reactions in ModelSEED biochemistry, ordered through shared intermediates.

1. RXN-9335.c (rxn25505): H+ + epoxypseudoisoeugenol-2-methylbutyrate => 2-Methylbutyrate + pseudoisoeugenol
2. anol synthase (rxn21589): NADPH + coumaryl acetate => NADP + Acetate + anol. EC 1.1.1.-; dG'0 -22.8 +/- 0.6 kcal/mol (eQuilibrator)
3. RXN-9312.c (rxn25495): S-Adenosyl-L-methionine + anol <=> S-Adenosyl-homocysteine + H+ + Anethole
4. RXN-9334.c (rxn25504): H2O + Anethole => 2 H+ + pseudoisoeugenol. dG'0 -5.2 +/- 0.6 kcal/mol (eQuilibrator)
5. coumaryl alcohol:acetate esterase (rxn23269): H2O + coumaryl acetate => Acetate + H+ + p-Coumaryl alcohol. dG'0 -7.3 +/- 0.6 kcal/mol (eQuilibrator)
6. unnamed reaction (rxn40104): Acetyl-CoA + p-Coumaryl alcohol <=> CoA + coumaryl acetate. dG'0 0.1 +/- 0.6 kcal/mol (eQuilibrator)

Classes: Phenylpropanoid Derivative Biosynthesis; Secondary Metabolite Biosynthesis

Contains: t-anethole biosynthesis